Data on one enzyme class from the literature (BRENDA)
Reaction: L-Dopa + NADH = 3,4-dihydroxyphenylpropanoate + NAD+ + NH3

Substrates and products:
- 3,4-dihydroxy-L-phenylalanine + NADH -> 3,4-dihydroxyphenylpropanoate + NAD+ + NH3; Cereibacter sphaeroides, Cereibacter sphaeroides OU5 [Ranjith 2007]
- 3,4-dihydroxy-L-phenylalanine + NADPH -> 3,4-dihydroxyphenylpropanoate + NADP+ + NH3 (activity with NADPH is less than 40% of the activity with NADH); Cereibacter sphaeroides, Cereibacter sphaeroides OU5 [Ranjith 2007]

Cofactors:
- NADH (required); Cereibacter sphaeroides [Ranjith 2007]
- NADPH (less than 40% of the activity with NADH); Cereibacter sphaeroides [Ranjith 2007]

KM:
- 0.21 mM for 3,4-dihydroxy-L-phenylalanine; Cereibacter sphaeroides [Ranjith 2007]

Subunits:
- tetramer (1 * 110000 + 1 * 82000 + 1 * 43000 + 1 * 39000, SDS-PAGE); Cereibacter sphaeroides [Ranjith 2007]

Molecular weight:
- 110000 Da (1 * 110000 + 1 * 82000 + 1 * 43000 + 1 * 39000, SDS-PAGE); Cereibacter sphaeroides [Ranjith 2007]
- 274000 Da (non-denaturing PAGE); Cereibacter sphaeroides [Ranjith 2007]
- 39000 Da (1 * 110000 + 1 * 82000 + 1 * 43000 + 1 * 39000, SDS-PAGE); Cereibacter sphaeroides [Ranjith 2007]
- 43000 Da (1 * 110000 + 1 * 82000 + 1 * 43000 + 1 * 39000, SDS-PAGE); Cereibacter sphaeroides [Ranjith 2007]
- 82000 Da (1 * 110000 + 1 * 82000 + 1 * 43000 + 1 * 39000, SDS-PAGE); Cereibacter sphaeroides [Ranjith 2007]

pH optimum:
- 7; Cereibacter sphaeroides [Ranjith 2007]

Temperature optimum:
- 40 °C; Cereibacter sphaeroides [Ranjith 2007]

Enzyme: EC 4.3.1.22: 3,4-dihydroxyphenylalanine reductive deaminase.
Class: Lyases > Carbon-nitrogen lyases > Ammonia-lyases
Synonyms: DOPA-reductive deaminase, DOPARDA, reductive deaminase
KEGG pathways: Tyrosine metabolism
Protein:
- Cereibacter sphaeroides, Cereibacter sphaeroides OU5 [Ranjith 2007]
Names used:
- DOPA-reductive deaminase; Cereibacter sphaeroides [Ranjith 2007]
- DOPARDA; Cereibacter sphaeroides [Ranjith 2007]
- reductive deaminase; Cereibacter sphaeroides [Ranjith 2007]

References:
[Ranjith 2007] Ranjith, N.K.; Sasikala, C.; Ramana Ch, V. Catabolism of L-phenylalanine and L-tyrosine by Rhodobacter sphaeroides OU5 occurs through 3,4-dihydroxyphenylalanine (2007), Res. Microbiol., 158, 506-511.